# HSD17B4
Organism: Homo sapiens

Complexes listed under this subunit:
HSD17B4 x12 [PDB; PDB:8af2, PDB:1s9c, PDB:1zbq]